Altered, Chromosome number leads to Increase, Aneuploid offspring
Key event relationship 723, AOP-Wiki
Upstream event: Altered, Chromosome number
Downstream event: Increase, Aneuploid offspring

Taxa (evidence): Homo sapiens (high), mouse (high)
Life stages: Adult, reproductively mature (high)
Sex: Female (high)

Part of:
- Chemical binding to tubulin in oocytes leading to aneuploid offspring (AOP 106)

Description:
Development of a conceptus from a gamete containing an abnormal number of chromosomes results in an aneuploid offspring. Whether the aneuploid conceptus results in a viable offspring is dependent on the chromosome involved in the aneuploidy. Viable aneuploidies in humans include chromosomes 13, 18 and 21, and the sex chromosomes.

Weight of evidence:
Strong.

Biological plausibility:
It is well established that in the majority of cases of human offspring with an aneuploid condition, the extra chromosome is inherited from one of the parents. In humans, it is known that aneuploidy occurs more frequently in female germ cells. It has been known for a long time that there is a strong association between increasing maternal age and increasing risk of aneuploid offspring.

Empirical evidence:
Aneuploidy arising during meiosis in germ cells represents the most common chromosomal abnormality at birth and is the leading cause of pregnancy loss in humans. The presence of aneuploid eggs in humans ranges (depending on age), but is approximately 20%. In parallel, approximately 10–30% of human zygotes are aneuploid. 50% of human pregnancies are spontaneously aborted; of these, 50% are due to aneuploidy. Finally, approximately 0.3% of human newborns are aneuploid. These data are summarized in Hassold et al. [2007] and Nagaoka et al. [2012]. It is widely accepted that human oocytes are particularly susceptible to chromosome mis-segregation [Hassold et al., 2007; Hunt and Hassold, 2002; Nagaoka et al., 2012]. Trisomy 21 or Down syndrome, with an occurrence of ~1/720 births, is the most common genetic abnormality in newborns [Hassold et al., 2007]. The etiology of human aneuploidy is still not well understood, although there is strong evidence supporting a preferential occurrence during female meiosis I and a positive correlation with maternal age [Hunt and Hassold, 2002; Nagaoka et al., 2012; Webster and Schuh, 2017].

Uncertainties and inconsistencies:
None.

Known modulating factors:
There are no studies that have looked at whether specific chromosomes are more prone to undergo chemically induced aneuploidy, thus, it can be assumed, that the fraction of zygotes that are aneuploid for chromosomes that are compatible with life will also show a linear relationship as that observed between aneuploid oocytes and zygotes.

Quantitative understanding:
There is limited data on the quantitative relationship between aneuploidy in oocytes and aneuploidy in the offspring. It is difficult to compare the frequencies of aneuploid in oocytes with that in offspring because the great majority of aneuploid embryos are eliminated during pregnancy. However, the majority of individuals who are born with aneuploid conditions are constitutionally aneuploid strongly suggesting that this condition was already present at conception. Indeed, experimental data in rodent support a direct relationship. Some of these results deal with chemicals such as griseofulvin [Marchetti et al., 1992; Tiveron et al., 1992] and taxol [Mailhes et al., 1999] that are not included in this AOP because of uncertainty about the MIE (griseofulvin) or because chemical binding results in the stabilization of microtubules rather than depolymerization (taxol). Nevertheless, together with data with colchicine [Maihles et al., 1990], the available data suggest that the frequencies of aneuploidy before and after fertilization are in general agreement with each other. In addition, data with mice deficient in SAC proteins, which have high levels of female germ cell aneuploidy, show little support for selection against aneuploid eggs at fertilization [Leland et al., 2009].

Response-response relationship:
As mentioned above, it is difficult to evaluate the response-response relationship between these two KEs because the majority of aneuploid conceptuses are eliminated during pregnancy. There are a few studies that report on the frequency of aneuploidy in oocytes (KEupstream) and the frequency of aneuploidy in zygotes, only a small portion of which will result in an increase in aneuploid offspring (KEdownstream). Studies with colchicine [Mailhes et al., 1990], griseofulvin [Tiveron et al, 1992; Marchetti et al., 1992] and taxol [Mailhes et al., 199] all show that the frequencies of aneuploid oocytes and aneuploid zygotes are similar suggesting a linear relationship at least between these two events.

Time scale:
Chemically induced aneuploidy is occurring around the time of ovulation when the oocyte completes the first meiotic division. Fertilization generally occurs within a few hours from ovulation and thus the generation of the aneuploid conceptus follows the KEupstream by a matter of hours. The KEdownstream, that is aneuploid offspring, is determined by the duration of pregnancy in the species, weeks in the mouse, months in humans, but again, only a small portion of the aneuploid zygotes will result in a live offspring.

Feedback loops:
There are no known feedbacks loops.

Taxonomic applicability:
This is based on evidence in humans and mice, but is broadly applicable to all eukaryotic species.

References:
Hassold T, Hall H, Hunt P. 2007. The origin of human aneuploidy: Where we have been, where we are going. Hum Mol Genet 16: R203–R208.
Hunt PA, Hassold TJ. 2002. Sex matters in meiosis. Science 296:2181–2183.
Leland S, Nagarajan P, Polyzos A, Thomas S, Samaan G, Donnell R, Marchetti F, Venkatachalam S. 2009. Heterozygosity for a Bub1 mutation causes female-specific germ cell aneuploidy in mice. Proc Natl Acad Sci USA 106:12776-12781.
Mailhes JB, Aardema MJ, Marchetti F. 1990. Cytogenetic analysis of mouse oocytes and one-cell zygotes as a potential assay for heritable germ cell aneuploidy. Mutat Res 242:89-100.
Mailhes JB, Carabatsos MJ, Young D, London SN, Bell M, Albertini DF. 1999. Taxol-induced meiotic maturation delay, spindle defects, and aneuploidy in mouse oocytes and zygotes. Mutat Res 423:79-90.
Marchetti F, C Tiveron, B Bassani and F Pacchierotti. 1992. Griseofulvin-induced aneuploidy and meiotic delay in female mouse germ cells, II. Cytogenetic analysis of one-cell zygotes. Mutat Res 266:151-162.
Nagaoka SI, Hassold TJ, Hunt PA. 2012. Human aneuploidy: Mechanisms and new insights into an age-old problem. Nat Rev Genet 13:493–504.
Tiveron C, F Marchetti, B Bassani and F Pacchierotti. 1992. Griseofulvin-induced aneuploidy and meiotic delay in female mouse germ cells, I. Cytogenetic analysis of metaphase II oocytes. Mutat Res 266:143-150.
Webster A, Schuh M. 2017. Mechanisms of aneuploidy in human eggs. Trends Cell Biol 27:55-68.